4a-Carboxy-4b-methyl-5a-cholesta-8,24-dien-3b-ol (Homo sapiens): relations recorded in Recon X
The pairs below are inferred automatically from reactions and complexes. Any citations are for those, not for the pair itself.

4a-Carboxy-4b-methyl-5a-cholesta-8,24-dien-3b-ol is produced from 14-demethyllanosterol [PMID 6299366, 7430141, 14653780]; 3-dehydro-4-methylzymosterol [PMID 7946524, 10369263, 11969204, 12837764, 14506130].
4a-Carboxy-4b-methyl-5a-cholesta-8,24-dien-3b-ol is used to produce 14-demethyllanosterol [PMID 6299366, 7430141, 14653780]; 3-dehydro-4-methylzymosterol [PMID 7946524, 10369263, 11969204, 12837764, 14506130].